KIAA0430: innate immunity interactions
Curated in InnateDB. Organism: Homo sapiens.

- KIAA0430 interacts with ELAVL1 (physical association; KIAA0430 rna). anti bait coimmunoprecipitation, epithelial cell, cervical cancer cell line, PMID 19322201